Reaction catalysed:
- L-lysyl(36)-[histone H3] + 3 S-adenosyl-L-methionine = N(6),N(6),N(6)-trimethyl-L-lysyl(36)-[histone H3] + 3 S-adenosyl-L-homocysteine + 3 H(+)
Rhea reactions: L-lysyl(36)-[histone H3] + 3 S-adenosyl-L-methionine = N(6),N(6),N(6)-trimethyl-L-lysyl(36)-[histone H3] + 3 S-adenosyl-L-homocysteine + 3 H(+) (RHEA:60324)

Swiss-Prot proteins (35 in 26 organisms):
- Aspergillus fumigatus (strain ATCC MYA-4609 / CBS 101355 / FGSC A1100 / Af293) (Neosartorya fumigata): set2 (Q4WTT2)
- Aspergillus nidulans (strain FGSC A4 / ATCC 38163 / CBS 112.46 / NRRL 194 / M139) (Emericella nidulans): set2 (Q5ASA5)
- Aspergillus oryzae (strain ATCC 42149 / RIB 40) (Yellow koji mold): set2 (Q2UTN6)
- Candida albicans (strain SC5314 / ATCC MYA-2876) (Yeast): SET2 (Q59XV0)
- Candida glabrata (strain ATCC 2001 / BCRC 20586 / JCM 3761 / NBRC 0622 / NRRL Y-65 / CBS 138) (Yeast) (Nakaseomyces glabratus): SET2 (Q6FX50)
- Chaetomium globosum (strain ATCC 6205 / CBS 148.51 / DSM 1962 / NBRC 6347 / NRRL 1970) (Soil fungus): SET2 (Q2H988)
- Coccidioides immitis (strain RS) (Valley fever fungus): SET2 (Q1DU03)
- Cryptococcus deneoformans (strain B-3501A) (Cryptococcus neoformans var. neoformans serotype D): SET2 (P0CO29)
- Cryptococcus deneoformans (strain JEC21 / ATCC MYA-565) (Cryptococcus neoformans var. neoformans serotype D): SET2 (P0CO28)
- Danio rerio (Zebrafish) (Brachydanio rerio): prdm9 (Q6P2A1), smyd5 (F1RET2)
- Debaryomyces hansenii (strain ATCC 36239 / CBS 767 / BCRC 21394 / JCM 1990 / NBRC 0083 / IGC 2968) (Yeast) (Torulaspora hansenii): SET2 (Q6BM04)
- Drosophila melanogaster (Fruit fly): Set2 (Q9VYD1)
- Eremothecium gossypii (strain ATCC 10895 / CBS 109.51 / FGSC 9923 / NRRL Y-1056) (Yeast) (Ashbya gossypii): SET2 (Q757Y8)
- Gallus gallus (Chicken): SMYD5 (Q5ZIZ2)
- Gibberella zeae (strain ATCC MYA-4620 / CBS 123657 / FGSC 9075 / NRRL 31084 / PH-1) (Wheat head blight fungus) (Fusarium graminearum): SET2 (Q4IB50)
- Homo sapiens (Human): ASH1L (Q9NR48), PRDM9 (Q9NQV7), SETD2 (Q9BYW2), SETD5 (Q9C0A6), SMYD5 (Q6GMV2)
- Kluyveromyces lactis (strain ATCC 8585 / CBS 2359 / DSM 70799 / NBRC 1267 / NRRL Y-1140 / WM37) (Yeast) (Candida sphaerica): SET2 (Q6CXP5)
- Mus musculus (Mouse): Ash1l (Q99MY8), Prdm9 (Q96EQ9), Setd2 (E9Q5F9), Setd5 (Q5XJV7), Smyd5 (Q3TYX3)
- Mycosarcoma maydis (Corn smut fungus) (Ustilago maydis): SET2 (Q4PBL3)
- Neurospora crassa (strain ATCC 24698 / 74-OR23-1A / CBS 708.71 / DSM 1257 / FGSC 987): set-2 (Q7RZU4)
- Plasmodium falciparum (isolate 3D7): SETVS (Q8IE95)
- Rattus norvegicus (Rat): Prdm9 (P0C6Y7)
- Saccharomyces cerevisiae (strain ATCC 204508 / S288c) (Baker's yeast): SET2 (P46995)
- Schizosaccharomyces pombe (strain 972 / ATCC 24843) (Fission yeast): set2 (O14026)
- Xenopus laevis (African clawed frog): smyd5 (Q6GPQ4)
- Yarrowia lipolytica (strain CLIB 122 / E 150) (Yeast) (Candida lipolytica): set-2 (Q6C5G5)

This is EC 2.1.1.359, [histone H3]-lysine(36) N-trimethyltransferase.
Class: Transferases (EC 2.-.-.-) > Transferring one-carbon groups (EC 2.1.-.-) > Methyltransferases (EC 2.1.1.-)
Comments:
- The enzyme, characterized from yeast, catalyzes the successive methylation of lysine(36) of histone H3 (H3K36), forming the trimethylated form.
- These modifications influence the binding of chromatin-associated proteins.
- The enzyme couples the methylation reactions with transcriptional elongation through an interaction with the large subunit of RNA polymerase II.
- In mammals this activity is catalyzed by two different enzymes, EC 2.1.1.357 and EC 2.1.1.358.
